# Targets of PHO5

Organism: Saccharomyces cerevisiae S288C
Source: Saccharomyces Genome Database

Repressed targets (1):
- PHO3 (YBR092C), acid phosphatase PHO3

Regulator gene: YBR093C, acid phosphatase PHO5
